Organism: Homo sapiens
Source: CORUM
Cell line: COS-7 cells; HEK293A cells
Purification: bioluminescence resonance energy transfer; immunostaining
Reference: PMID 35256936

Subunits (2):
- GHRHR (growth hormone releasing hormone receptor): Growth hormone-releasing hormone receptor
- RAMP1 (receptor activity modifying protein 1): Receptor activity-modifying protein 1

Complex: GHRHR-RAMP1 complex
Receptor activity-modulating proteins (RAMPs) are accessory molecules that form complexes with specific G protein-coupled receptors (GPCRs) and modulate their functions. RAMPs modulate both G protein dependent and independent signal transduction among the glucagon receptor family members in a receptor-specific manner (PMID: 35256936).
Functions: G-protein alpha-subunit binding; G protein-coupled receptor signaling pathway; cAMP-mediated signaling; arrestin family protein binding
